Taffi2014 - Extension of metabolic reconstruction of Pseudomonas putida KT2440 with aerobic pathway of PCBs degradation (BioModels MODEL1407250000): Glutathione Metabolism
Organism: Pseudomonas putida
1 reaction and 3 genes.

reaction | equation | compartment | EC | gene rule | PMID
glutathione peroxidase | 2 Reduced glutathione + Hydrogen peroxide <=> Oxidized glutathione + 2 H2O | cytoplasm | 1.11.1.9 | (PP_1874) or (PP_1686) or (PP_0777) | 12534463